Pathway figure: Proposed model
Paper: Inhibition of c-Jun-N-terminal Kinase Increases Cardiac Peroxisome Proliferator-activated Receptor α Expression and Fatty Acid Oxidation and Prevents Lipopolysaccharide-induced Heart Dysfunction. Konstantinos Drosatos, et al. J Biol Chem. 2011 Oct 21;286(42):36331-36339. PMC3196095, F6
Text mining of the figure suggests these Homo sapiens genes: LBP, TLR4, CD14, PPARA
Text mining of the figure suggests these Mus musculus genes: Lbp, Cd14, ap, Ppara

Caption: Proposed model. A, schematic model that explains the role of the JNK signaling pathway in the inhibition of fatty acid oxidation and relevant gene expression that leads to cardiac dysfunction during sepsis. Binding of the complex that consists of LPS and lipopolysaccharide binding protein (LBP) on the TLR4 and CD14 receptors activates the JNK signaling pathway. In addition, inflammatory pathways are activated via stimulation of the NF-κB signaling pathway. The JNK signaling pathway leads to down-regulation of the expression of fatty acid oxidation-associated genes and eventually causes cardiac dysfunction. B, inhibition of JNK prevents sepsis-mediated down-regulation of cardiac fatty acid oxidation, thus it protects cardiac function in sepsis despite increased levels of inflammatory cytokines.
